A human disease entry

## Genes
* (SYM1A) NOG (noggin)
* (SYM1B) GDF5 (growth differentiation factor 5)

## Networks
* TGFB signaling (nt06507)

Name of this disease: Proximal symphalangism
KEGG disease H00851
Category: Congenital malformation

Proximal symphalangism (SYM) is an autosomal-dominant condition characterized by variable fusion of the proximal interphalangeal joints.

## Classification
* Human diseases in ICD-11 classification > 20 Developmental anomalies > Structural developmental anomalies primarily affecting one body system > Structural developmental anomalies of the skeleton > LB90  Joint formation defects
* Pathway-based classification of diseases > Signal transduction > nt06507  TGFB signaling

## Cross-references
* ICD-11: LB90.Y
* MeSH: C536223
* OMIM: 185800 615298

## References
* Yang W et al. Novel point mutations in GDF5 associated with two distinct limb malformations in Chinese: brachydactyly type C and proximal symphalangism. J Hum Genet 53:368-74 (2008) doi:10.1007/s10038-008-0253-7
* Gong Y et al. Heterozygous mutations in the gene encoding noggin affect human joint morphogenesis. Nat Genet 21:302-4 (1999) doi:10.1038/6821
* Plett SK et al. Cushing proximal symphalangism and the NOG and GDF5 genes. Pediatr Radiol 38:209-15 (2008) doi:10.1007/s00247-007-0675-y
